CNN3 (calponin 3)
Homo sapiens, PhosphoSitePlus regulatory sites

Protein type: Cytoskeletal; Motility/polarity/chemotaxis
UniProt: Q15417

Modified sites with a known effect (2):
- S293 phosphorylation: QGTGTNGsEISDSDY | function: molecular association, regulation | process: cytoskeletal reorganization | note: stimulates dissociation of calponin 3 from actin cytoskeleton (F-actin) | PMID 20861310
- S296 phosphorylation: GTNGSEIsDSDYQAE | function: molecular association, regulation | process: cytoskeletal reorganization | note: stimulates dissociation of calponin 3 from actin cytoskeleton (F-actin) | PMID 20861310
